cypermethrin
Capra hircus, Comparative Toxicogenomics Database, MeSH C017160

Cypermethrin results in decreased activity of protein:
- CAT (PMID 29975445)

Interactions in context:
- Ascorbic Acid inhibits the reaction [cypermethrin results in decreased activity of CAT protein] (PMID 29975445)
- Vitamin E inhibits the reaction [cypermethrin results in decreased activity of CAT protein] (PMID 29975445)

Effects on cell and tissue processes:
- Ascorbic Acid inhibits the reaction [cypermethrin results in increased apoptotic process], in Testis, Germ Cells (PMID 29975445)
- cypermethrin results in increased apoptotic process, in Testis, Germ Cells (PMID 29975445)
- Vitamin E inhibits the reaction [cypermethrin results in increased apoptotic process], in Testis, Germ Cells (PMID 29975445)
- Ascorbic Acid inhibits the reaction [cypermethrin results in decreased glutathione transferase activity], in Testis (PMID 29975445)
- cypermethrin results in decreased glutathione transferase activity, in Testis (PMID 29975445)
- Vitamin E inhibits the reaction [cypermethrin results in decreased glutathione transferase activity], in Testis (PMID 29975445)
- Ascorbic Acid inhibits the reaction [cypermethrin results in increased lipid catabolic process], in Testis (PMID 29975445)
- cypermethrin results in increased lipid catabolic process, in Testis (PMID 29975445)
- Vitamin E inhibits the reaction [cypermethrin results in increased lipid catabolic process], in Testis (PMID 29975445)
- Ascorbic Acid inhibits the reaction [cypermethrin results in decreased superoxide dismutase activity], in Testis (PMID 29975445)
- cypermethrin results in decreased superoxide dismutase activity, in Testis (PMID 29975445)
- Vitamin E inhibits the reaction [cypermethrin results in decreased superoxide dismutase activity], in Testis (PMID 29975445)
